Factors influencing VSMC apoptosis and their signal pathways
Vascular Smooth Muscle Cells: A Therapeutic Target in Atherosclerosis. Lingna Zhao, et al. Rev Cardiovasc Med. 2025 Jun;26(6). PMC12230849, F5

Factors influencing VSMC apoptosis and their signal pathways. The purple box shows the available factors and mechanistic pathways in the promotion of VSMC apoptosis. Apoptotic protease activating factor 1 (Apaf 1) is a forkhead box (FOXO) 3a transcriptional target, and Apaf 1 induces VSMC apoptosis and can be transcriptionally induced by apoptotic effectors such as p53. Matrix metalloproteinase 13 (MMP-13) is a direct transcriptional target of FOXO 3a in VSMCs, and FOXO 3a substantially triggers the generation and release of MMP-13 by VSMCs and promotes apoptosis. MMP-7 is involved in the cleavage of N-calmucin and thus promotes VSMC apoptosis. p53 often forms complexes that possess inhibitory functions and involve Bcl-XL and Bcl-2 to promote apoptosis via the mitochondrial pathway. Mast cells release chymase in an autocrine manner, and chymase induces VSMC apoptosis by blocking nuclear transcription factor kappa B (NF-κB)-mediated survival signals. The pink box shows the multiple factors and mechanistic pathways involved in the inhibition of VSMC apoptosis. AKT1 primarily targets FOXO 3a/Apaf 1 to promote VSMC survival in atherosclerotic lesions. Additionally, AKT1 regulates GSK-3 phosphorylation and decreases VSMC apoptosis by means of phosphorylation and the following ubiquitin-mediated breakdown of Mcl1, a member of the Bcl-2 family, within VSMCs. Insulin-like growth factor-1 (IGF1) works against VSMC apoptosis via AKT1. Activation of Akt by small proline-rich repeat protein (SPRR3) achieves a protective effect in reducing VSMC apoptosis. N-Calmucin can reduce VSMC apoptosis by mediating intercellular contacts. In response to PDGF-BB stimulation, TNF receptor associated factor 6 (TRAF6) mediates TAGLN ubiquitination and subsequently induces elevated levels of activated glucose-6-phosphate dehydrogenase (G6PD) that stimulates increased nicotinamide adenine dinucleotide phosphate (NADPH) production, thereby enhancing VSMC viability and reducing apoptosis via glutathione (GSH) homeostasis. Created by Figdraw

Automatic matches of the figure's words to Homo sapiens gene names (unchecked): APAF1, AKT1, MCL1, IGF1, TRAF6, G6PD
